Organism: Cupriavidus pinatubonensis (strain JMP 134 / LMG 1197) (Cupriavidus necator (strain JMP 134))

Sub-pathway: dUMP from dCTP (dUTP route)
Step 1 of 2: dCTP deaminase, gene dcd (Reut_A0688), UniProt Q474W3, EC 3.5.4.13
  dCTP + H2O + H(+) = dUTP + NH4(+) [RHEA:22680]
  Evidence for the pathway: by sequence model

Pathway: dUMP biosynthesis (pyrimidine metabolism) in Cupriavidus pinatubonensis (strain JMP 134 / LMG 1197) (Cupriavidus necator (strain JMP 134)).
